Organism: Homo sapiens

## Subunits
Chromosome transmission fidelity protein 18 homolog (CHTF18, UniProt Q8WVB6). Chromosome cohesion factor involved in sister chromatid cohesion and fidelity of chromosome transmission. Component of one of the cell nuclear antigen loader complexes, CTF18-replication factor C (CTF18-RFC), which consists of CTF18, CTF8, DCC1, RFC2, RFC3, RFC4 and RFC5. The CTF18-RFC complex binds to single-stranded and primed DNAs and has weak ATPase activity that is stimulated by the presence of primed DNA, replication protein A (RPA) and by proliferating cell nuclear antigen (PCNA). The CTF18-RFC complex catalyzes the ATP-dependent loading of PCNA onto primed and gapped DNA. It also interacts with and stimulates DNA polymerase POLH.
Sister chromatid cohesion protein DCC1 (DSCC1, UniProt Q9BVC3). Loads PCNA onto primed templates regulating velocity, spacing and restart activity of replication forks. May couple DNA replication to sister chromatid cohesion through regulation of the acetylation of the cohesin subunit SMC3.
DNA polymerase eta (POLH, UniProt Q9Y253), EC 2.7.7.7. DNA polymerase specifically involved in DNA repair. Plays an important role in translesion synthesis, where the normal high fidelity DNA polymerases cannot proceed and DNA synthesis stalls. Plays an important role in the repair of UV-induced pyrimidine dimers. Depending on the context, it inserts the correct base, but causes frequent base transitions and transversions. May play a role in hypermutation at immunoglobulin genes. Forms a Schiff base with 5'-deoxyribose phosphate at abasic sites, but does not have lyase activity. Targets POLI to replication foci.
Replication factor C subunit 2 (RFC2, UniProt P35250). The elongation of primed DNA templates by DNA polymerase delta and epsilon requires the action of the accessory proteins proliferating cell nuclear antigen (PCNA) and activator 1. This subunit binds ATP (By similarity).
Replication factor C subunit 3 (RFC3, UniProt P40938). The elongation of primed DNA templates by DNA polymerase delta and epsilon requires the action of the accessory proteins proliferating cell nuclear antigen (PCNA) and activator 1.
Replication factor C subunit 4 (RFC4, UniProt P35249). The elongation of primed DNA templates by DNA polymerase delta and epsilon requires the action of the accessory proteins proliferating cell nuclear antigen (PCNA) and activator 1. This subunit may be involved in the elongation of the multiprimed DNA template.
Replication factor C subunit 5 (RFC5, UniProt P40937). The elongation of primed DNA templates by DNA polymerase delta and epsilon requires the action of the accessory proteins proliferating cell nuclear antigen (PCNA) and activator 1.

Enzyme or complex: CTF18-cohesion-RFC-POLH complex